Regulated entity: CAV1
Type: protein
Organism: Homo sapiens
Identifier: Q03135
Protein name: Caveolin-1

Curated causal relations that act on it:
1. NR3C1 (Glucocorticoid receptor) up-regulates CAV1 by binding.
  Evidence (PMID 23339905; Homo sapiens): He mGR appears to reside in caveolae and its association with caveolin-1 (Cav-1) was clearly detected in two of the four cell lines investigated using double recognition proximity ligation assay.
2. MET (Hepatocyte growth factor receptor) up-regulates the activity of CAV1 by phosphorylation.
  Evidence (PMID 25148256; Homo sapiens): Findings obtained using SNU-449 cells suggested that c-Met positively regulated CAV1 activity. Inhibition of c-Met activation abolished phosphorylation of CAV1 on Tyrosine 14.
3. PTPN14 (Tyrosine-protein phosphatase non-receptor type 14) down-regulates the activity of CAV1 by dephosphorylation.
  Evidence (PMID 32152405; Homo sapiens): Finally, PTPN14 overexpression in B16F10 cells reduced the ability of CAV1 to induce metastasis in vivo. Moreover, the CAV1 (Y14F) mutant protein was shown to co-immunoprecipitate with PTPN14 even in the absence of E-cadherin, and overexpression of PTPN14 reduced CAV1 phosphorylation on tyrosine 14, as well as suppressed CAV1 enhanced cell migration, invasion and Rac-1 activation in B16F10, metastatic colon [HT29 (US)] and breast cancer (MDA-MB-231) cell lines.
4. EPHB1 (Ephrin type-B receptor 1) destabilizes CAV1 by phosphorylation at Tyr14 (VDSEGHLyTVPIREQ).
  Evidence (PMID 32238105; Homo sapiens): EphB1-dependent Y-14 phosphorylation of Cav-1 regulates caveolae endocytosis and endothelial permeability.
5. FYN (Tyrosine-protein kinase Fyn) down-regulates the activity of CAV1 by phosphorylation at Tyr14 (VDSEGHLyTVPIREQ).
  Evidence (PMID 12921535; Homo sapiens): Caveolin-1 is phosphorylated on tyr(14) in response to both oxidative and hyperosmotic stress. In the present paper, we show that this phosphorylation requires activation of the src family kinase fyn.Therefore,
6. SRC (Proto-oncogene tyrosine-protein kinase Src) down-regulates the activity of CAV1 by phosphorylation at Tyr14 (VDSEGHLyTVPIREQ).
  Evidence (PMID 12921535; Homo sapiens): Caveolin-1 is phosphorylated on tyr(14) in response to both oxidative and hyperosmotic stress. In the present paper, we show that this phosphorylation requires activation of the src family kinase fyn
7. ZNRF1 (E3 ubiquitin-protein ligase ZNRF1) destabilizes CAV1 by polyubiquitination at Lys39 (MADELSEkQVYDAHT).
  Evidence (PMID 28593998; Homo sapiens, HEK-293 cell): The ubiquitin ligase ZNRF1 promotes caveolin-1 ubiquitination and degradation to modulate inflammation. ZNRF1 mediates CAV1 polyubiquitination at lysine 39 and promote CAV1 degradation to modulate TLR4-mediated immune response.
8. PRKN (E3 ubiquitin-protein ligase parkin) down-regulates the quantity of CAV1 by ubiquitination.
  Evidence (PMID 26627850; Homo sapiens): Parkin induces the degradation of cav-1 through the proteasome dependent pathway. We also demonstrated that WT parkin ubiquitinates cav-1 for degradation.
9. PTPN1 (Tyrosine-protein phosphatase non-receptor type 1) acts, with unknown effect, on CAV1 by dephosphorylation at Tyr14 (VDSEGHLyTVPIREQ).
  Evidence (PMID 16388599; in vitro): The scaffolding protein caveolin-1 is also a participant in these pathways and is specifically phosphorylated on tyrosine 14, when these pathways are activated. Here, we provide evidence that PTP1B can efficiently catalyze the removal of the phosphoryl group from phosphocaveolin-1.
10. CSNK2A1 (Casein kinase II subunit alpha) acts, with unknown effect, on CAV1 by phosphorylation at Ser88 (FDGIWKAsFTTFTVT).
  Evidence (PMID 8058322; in vitro): Here, we have identified this serine kinase activity as a casein kinase II-like enzyme, since the phosphorylation of caveolin-rich membrane domains is stimulated and inhibited by known effectors of casein kinase II (poly-L-lysine, endogenous polyamines, and a casein kinase II inhibitor peptide), but is unaffected by modulators of other known kinases. In support of these observations, caveolin contains a consensus sequence for casein kinase II phosphorylation in its cytoplasmic N-terminal domain (Ser-88)
11. CSNK2A2 (Casein kinase II subunit alpha') acts, with unknown effect, on CAV1 by phosphorylation at Ser88 (FDGIWKAsFTTFTVT).
  Evidence (PMID 8058322; in vitro): Here, we have identified this serine kinase activity as a casein kinase II-like enzyme, since the phosphorylation of caveolin-rich membrane domains is stimulated and inhibited by known effectors of casein kinase II (poly-L-lysine, endogenous polyamines, and a casein kinase II inhibitor peptide), but is unaffected by modulators of other known kinases. In support of these observations, caveolin contains a consensus sequence for casein kinase II phosphorylation in its cytoplasmic N-terminal domain (Ser-88)